Reaction catalysed:
- cytidine(4) in tRNA(Pro) + S-adenosyl-L-methionine = 2'-O-methylcytidine(4) in tRNA(Pro) + S-adenosyl-L-homocysteine + H(+)
- cytidine(4) in tRNA(Gly)(GCC) + S-adenosyl-L-methionine = 2'-O-methylcytidine(4) in tRNA(Gly)(GCC) + S-adenosyl-L-homocysteine + H(+)
- adenosine(4) in tRNA(His) + S-adenosyl-L-methionine = 2'-O-methyladenosine(4) in tRNA(His) + S-adenosyl-L-homocysteine + H(+)
Rhea reactions: cytidine(4) in tRNA(Pro) + S-adenosyl-L-methionine = 2'-O-methylcytidine(4) in tRNA(Pro) + S-adenosyl-L-homocysteine + H(+) (RHEA:32767); cytidine(4) in tRNA(Gly)(GCC) + S-adenosyl-L-methionine = 2'-O-methylcytidine(4) in tRNA(Gly)(GCC) + S-adenosyl-L-homocysteine + H(+) (RHEA:43192); adenosine(4) in tRNA(His) + S-adenosyl-L-methionine = 2'-O-methyladenosine(4) in tRNA(His) + S-adenosyl-L-homocysteine + H(+) (RHEA:43196)

Swiss-Prot proteins (12 in 12 organisms):
- Debaryomyces hansenii (strain ATCC 36239 / CBS 767 / BCRC 21394 / JCM 1990 / NBRC 0083 / IGC 2968) (Yeast) (Torulaspora hansenii): TRM13 (Q6BP10)
- Dictyostelium discoideum (Social amoeba): trm13 (Q54BD5)
- Eremothecium gossypii (strain ATCC 10895 / CBS 109.51 / FGSC 9923 / NRRL Y-1056) (Yeast) (Ashbya gossypii): TRM13 (Q75AT3)
- Homo sapiens (Human): TRMT13 (Q9NUP7)
- Kluyveromyces lactis (strain ATCC 8585 / CBS 2359 / DSM 70799 / NBRC 1267 / NRRL Y-1140 / WM37) (Yeast) (Candida sphaerica): TRM13 (Q6CP50)
- Mus musculus (Mouse): Trmt13 (Q8BYH3)
- Oryza sativa subsp. japonica (Rice): TRM13 (Q10B19)
- Saccharomyces cerevisiae (strain ATCC 204508 / S288c) (Baker's yeast): TRM13 (Q12383)
- Scheffersomyces stipitis (strain ATCC 58785 / CBS 6054 / NBRC 10063 / NRRL Y-11545) (Yeast) (Pichia stipitis): TRM13 (A3LXS6)
- Schizosaccharomyces pombe (strain 972 / ATCC 24843) (Fission yeast): trm13 (Q9UTH1)
- Vanderwaltozyma polyspora (strain ATCC 22028 / DSM 70294 / BCRC 21397 / CBS 2163 / NBRC 10782 / NRRL Y-8283 / UCD 57-17) (Kluyveromyces polysporus): TRM13 (A7TSF4)
- Yarrowia lipolytica (strain CLIB 122 / E 150) (Yeast) (Candida lipolytica): TRM13 (Q6C4F8)

This is EC 2.1.1.225, tRNA:m(4)X modification enzyme.
Class: Transferases (EC 2.-.-.-) > Transferring one-carbon groups (EC 2.1.-.-) > Methyltransferases (EC 2.1.1.-)
Comments:
- The enzyme from Saccharomyces cerevisiae 2'-O-methylates cytidine(4) in tRNA(Pro) and tRNA(Gly)(GCC), and adenosine(4) in tRNA(His).
